ATP-binding cassette, subfamily C, bacterial CydCD
KEGG ortholog K16014
Symbol: cydCD

## Pathways
* ABC transporters (map02010)

## Functional classification
* KEGG Orthology (KO) > Brite Hierarchies > Protein families: signaling and cellular processes > Transporters
* Transporters > ABC transporters, eukaryotic type > ABCC (CFTR/MRP) subfamily > ABCC-BAC subgroup

## Cross-references
* COG: COG4987 COG4988
* TC: 3.A.1.129

## References
* Cruz-Ramos H et al. Membrane topology and mutational analysis of Escherichia coli CydDC, an ABC-type cysteine exporter required for cytochrome assembly. Microbiology 150:3415-27 (2004) doi:10.1099/mic.0.27191-0
